Characterised fungal biosynthetic genes: isopentalenene (FunBGCs)

Organism: Clitopilus passeckerianus DSM 1602

Genes, in cluster order
- CpTS2 (XBY87422.1; 360 aa, +): terpene synthase CpTS2

References: PMID 38904208